Ortholog: queuosine precursor transporter
KEGG ortholog K09125
Symbol: yhhQ

Functional classification
KEGG Orthology (KO) > Brite Hierarchies > Protein families: signaling and cellular processes > Transporters
Transporters > Other transporters > Electrochemical potential-driven transporters

Genes in model organisms
Escherichia coli K-12 MG1655: yhhQ
Bacillus subtilis subsp. subtilis 168: ypdP
Pseudomonas aeruginosa PAO1: PA0013

Cross-references
COG: COG1738
TC: 2.A.88.8

References
Zallot R et al. The Escherichia coli COG1738 Member YhhQ Is Involved in 7-Cyanodeazaguanine (preQ(0)) Transport. Biomolecules 7:E12 (2017) PMID:28208705
